EC 2.5.1.34: 4-dimethylallyltryptophan synthase (BRENDA) (part 1 of 3)
Reaction: dimethylallyl diphosphate + L-tryptophan = diphosphate + 4-(3-methylbut-2-enyl)-L-tryptophan
Class: Transferases > Transferring alkyl or aryl groups, other than methyl groups > Transferring alkyl or aryl groups, other than methyl groups (only sub-subclass identified to date)
Synonyms: 4-(gamma,gamma-dimethylallyl)tryptophan synthase, 4-dimethylallyltryptophan synthase, 4-DMATS, 7-dimethylallyltryptophan synthase, 7-DMATS, C4-prenyltransferase, dimethylallyl-tryptophan synthase, dimethylallylpyrophosphate:L-tryptophan dimethylallyltransferase, dimethylallylpyrophosphate:tryptophan dimethylallyl transferase, dimethylallylpyrophosphate:tryptophan dimethylallyltransferase, dimethylallyltransferase, tryptophan, dimethylallyltryptophan synthase, dimethylallyltryptophan synthetase, DMAT synthase, DMAT synthetase, DMATS, DmaW, FgaPT2, MaPT, tryptophan C4-prenyltransferase, tryptophan C4-PT
KEGG pathways: Biosynthesis of secondary metabolites; Indole alkaloid biosynthesis
MetaCyc pathways: chanoclavine I aldehyde biosynthesis

Protein in Aspergillus fumigatus: dmaW (Q50EL0) (strain AfA 32C2 and strain B5233, ATCC 13073, gene fgaPT2) [Unsoeld 2005]; studied in [Steffan 2007, Steffan 2009, Luk 2009, Metzger 2009, Yu 2011, Luk 2011, Yu 2012, Liebhold 2012]; dmaW (Q50EL0) (isoform FgaPT2) [Kremer 2008]; two dimethylallyltryptophan synthases, FgaPT2 and 7-DMATS (EC 2.5.1.34 and EC 2.5.1.80), which catalyse the prenylation of L-tryptophan at positions C4 and C7, respectively, are identified in Aspergillus fumigatus [Ruan 2009]; dmaW (Q50EL0) (gene 4-DMATS) [Mahmoodi 2013, Mai 2016, Miyamoto 2014, Fan 2015b]; dmaW (Q50EL0) [Fan 2015a, Fan 2015c]; dmaW (Q50EL0) (i.e. Aspergillus fumigatus) [Fan 2016, Mori 2020]
Reaction and mechanism in Aspergillus fumigatus: dimethylallyl diphosphate + L-tryptophan = diphosphate + 4-(3-methylbut-2-enyl)-L-tryptophan (studies are presented that strongly support the dissociative mechanism for the DMAT synthase reaction. The observation of positional isotope exchange (PIX) in isotopically labeled DMAPP provides evidence for the existence of a dimethylallyl carbocation intermediate) [Luk 2009]; dimethylallyl diphosphate + L-tryptophan = diphosphate + 4-(3-methylbut-2-enyl)-L-tryptophan (Cope mechanism for the reaction catalyzed by DMAT synthase, overview) [Luk 2011]; dimethylallyl diphosphate + L-tryptophan = diphosphate + 4-(3-methylbut-2-enyl)-L-tryptophan (reaction mechanism and substrate specificity, overview) [Liebhold 2012]; dimethylallyl diphosphate + L-tryptophan = diphosphate + 4-(3-methylbut-2-enyl)-L-tryptophan (SN1-like mechanism involving a discrete carbocation intermediate involving initial ion pair formation followed by a reverse prenylation at the nucleophilic C-3 position, detailed overview) [Mahmoodi 2013]; dimethylallyl diphosphate + L-tryptophan = diphosphate + 4-(3-methylbut-2-enyl)-L-tryptophan (the mechanism of this enzyme-catalyzed FriedelCrafts reaction represents strict regioselectivity at the C4 position of the indole ring of L-tryptophan, proposed reaction mechanism for Aspergillus fummigatus FgaPT2 involving Glu89 and Lys174) [Miyamoto 2014]
Natural substrates and products in Aspergillus fumigatus: dimethylallyl diphosphate + L-tryptophan => diphosphate + 4-(3-methylbut-2-enyl)-L-tryptophan (first key step in ergot alkaloid biosynthesis providing the pharmaceutically relevant compounds lysergic acid, ergotamine, fumigaclavine A-C, festuclavine, and elymoclavine) [Unsoeld 2005]; dimethylallyl diphosphate + L-tryptophan -> diphosphate + 4-(3-methylbut-2-enyl)-L-tryptophan [Yu 2011, Yu 2012, Liebhold 2012, Mahmoodi 2013, Mai 2016, Miyamoto 2014, Fan 2015b]; dimethylallyl diphosphate + L-tryptophan <=> diphosphate + 4-(3-methylbut-2-enyl)-L-tryptophan [Luk 2011]; FgaPT2 catalyzes prenylation of L-tryptophan at C-4 of the indole ring and function as 4-DMATS [Yu 2012]; dimethylallyl diphosphate + L-tryptophan -> diphosphate + 4-(3-methylbut-2-enyl)-L-tryptophan (C-4 prenylation) [Fan 2015a, Fan 2015c]; dimethylallyl diphosphate + L-tryptophan -> diphosphate + 4-(3-methylbut-2-enyl)-L-tryptophan (the enzyme is involved in the biosynthesis of the ergot alkaloids fumigaclavines) [Fan 2016]
Substrates and products in Aspergillus fumigatus: dimethylallyl diphosphate + 5-methyl-DL-tryptophan => diphosphate + 4-(3-methylbut-2-enyl)-5-methyl-DL-tryptophan (11.6% of the activity with L-tryptophan) [Unsoeld 2005]; dimethylallyl diphosphate + 6-methyl-DL-tryptophan => diphosphate + 4-(3-methylbut-2-enyl)-6-methyl-DL-tryptophan (6.8% of the activity with L-tryptophan) [Unsoeld 2005]; dimethylallyl diphosphate + D-tryptophan => diphosphate + 4-(3-methylbut-2-enyl)-D-tryptophan (1.8% of the activity with L-tryptophan) [Unsoeld 2005]; dimethylallyl diphosphate + L-tryptophan => diphosphate + 4-(3-methylbut-2-enyl)-L-tryptophan (enzyme shows high substrate specificity for dimethylallyl diphosphate and L-tryptophan) [Unsoeld 2005]; geranyl diphosphate + L-tryptophan => diphosphate + ? (very low activity, 0.7% of the activity with dimethylallyl diphosphate) [Unsoeld 2005]; isopentenyl diphosphate + L-tryptophan => diphosphate + ? (3.4% of the activity with dimethylallyl diphosphate) [Unsoeld 2005]; no activity with 4-hydroxyphenylpyruvate, umbelliferone, or 4-hydroxybenzoate the enzyme contains no prenyl diphosphate binding site (N/D)DXXD [Unsoeld 2005]; dimethylallyl diphosphate + 5-hydroxy-L-tryptophan -> diphosphate + 4-(3-methylbut-2-enyl)-5-hydroxy-L-tryptophan [Steffan 2007]; dimethylallyl diphosphate + 5-methyl-DL-tryptophan -> diphosphate + 4-(3-methylbut-2-enyl)-5-methyl-DL-tryptophan [Steffan 2007]; dimethylallyl diphosphate + 6-methyl-DL-tryptophan -> diphosphate + 4-(3-methylbut-2-enyl)-6-methyl-DL-tryptophan [Steffan 2007]; dimethylallyl diphosphate + alpha-methyl-DL-tryptophan -> diphosphate + 4-(3-methylbut-2-enyl)-alpha-methyl-DL-tryptophan [Steffan 2007]; dimethylallyl diphosphate + D-tryptophan -> diphosphate + 4-(3-methylbut-2-enyl)-D-tryptophan [Steffan 2007]; dimethylallyl diphosphate + DL-indole-3-lactic acid -> diphosphate + 4-(3-methylbut-2-enyl)-DL-indole-3-lactic acid [Steffan 2007]; dimethylallyl diphosphate + indole-3-propionic acid -> diphosphate + 4-(3-methylbut-2-enyl)-indole-3-propionic acid [Steffan 2007]; dimethylallyl diphosphate + indole-3-pyruvic acid -> diphosphate + 4-(3-methylbut-2-enyl)-indole-3-pyruvic acid [Steffan 2007]; dimethylallyl diphosphate + L-beta-homotryptophan -> diphosphate + 4-(3-methylbut-2-enyl)-L-homotryptophan [Steffan 2007]; dimethylallyl diphosphate + L-tryptophan -> diphosphate + L-4-(gamma,gamma-dimethylallyl)tryptophan [Steffan 2007]; dimethylallyl diphosphate + L-tryptophan hydroxamate -> diphosphate + 4-(3-methylbut-2-enyl)-L-tryptophan hydroxamate [Steffan 2007]
Substrates and products in Aspergillus fumigatus: dimethylallyl diphosphate + L-tryptophan methyl ester -> diphosphate + 4-(3-methylbut-2-enyl)-L-tryptophan methyl ester [Steffan 2007, Miyamoto 2014]; dimethylallyl diphosphate + N-methyl-L-tryptophan -> diphosphate + 4-(3-methylbut-2-enyl)-N-methyl-L-tryptophan [Steffan 2007]; dimethylallyl diphosphate + serotonin -> diphosphate + 4-(3-methylbut-2-enyl)-serotonin [Steffan 2007]; dimethylallyl diphosphate + tryptamin -> diphosphate + 4-(3-methylbut-2-enyl)-tryptamin [Steffan 2007]; diphosphate + 7-methyl-DL-tryptophan -> diphosphate + 4-(3-methylbut-2-enyl)-7-methyl-DL-tryptophan [Steffan 2007]; halogenated derivatives of tryptophan are not accepted as substrates [Steffan 2007]; dimethylallyl diphosphate + 1-methyl-L-tryptophan -> diphosphate + 1-methyl-4-(3-methylbut-2-enyl)-L-tryptophan (product: 0.4% of the yield with L-tryptophan) [Kremer 2008]; dimethylallyl diphosphate + 11-methyl-DL-tryptophan -> diphosphate + 11-methyl-DL-4-(gamma,gamma-dimethylallyl)tryptophan (product: 1.6% of the yield with L-tryptophan) [Kremer 2008]; dimethylallyl diphosphate + 11-methyl-DL-tryptophan -> ? [Kremer 2008]; dimethylallyl diphosphate + 4-methyl-DL-tryptophan -> diphosphate + 4-(3-methylbut-2-enyl)-DL-tryptophan + ? (product: 0.2% of the yield with L-tryptophan) [Kremer 2008]; dimethylallyl diphosphate + 5-bromo-DL-tryptophan -> diphosphate + 5-bromo-4-(3-methylbut-2-enyl)-DL-tryptophan (product: 0.2% of the yield with L-tryptophan) [Kremer 2008]; dimethylallyl diphosphate + 5-fluoro-L-tryptophan -> diphosphate + 5-fluoro-4-(3-methylbut-2-enyl)-L-tryptophan (product: 0.2% of the yield with L-tryptophan) [Kremer 2008]; dimethylallyl diphosphate + 5-hydroxy-L-tryptophan -> diphosphate + 5-hydroxy-4-(3-methylbut-2-enyl)-L-tryptophan (product: 21.0% of the yield with L-tryptophan) [Kremer 2008]; dimethylallyl diphosphate + 5-methoxy-DL-tryptophan -> diphosphate + 5-methoxy-4-(3-methylbut-2-enyl)-DL-tryptophan (product: 0.6% of the yield with L-tryptophan) [Kremer 2008]; dimethylallyl diphosphate + 5-methyl-DL-tryptophan -> diphosphate + 5-methyl-4-(3-methylbut-2-enyl)-DL-tryptophan (product: 8.1% of the yield with L-tryptophan) [Kremer 2008]; dimethylallyl diphosphate + 6-fluoro-DL-tryptophan -> diphosphate + 6-fluoro-4-(3-methylbut-2-enyl)-DL-tryptophan (product: 0.2% of the yield with L-tryptophan) [Kremer 2008]; dimethylallyl diphosphate + 6-methyl-DL-tryptophan -> diphosphate + 6-methyl-4-(3-methylbut-2-enyl)-DL-tryptophan (product: 15.2% of the yield with L-tryptophan) [Kremer 2008]
Substrates and products in Aspergillus fumigatus: dimethylallyl diphosphate + 7-methyl-DL-tryptophan -> diphosphate + 7-methyl-4-(3-methylbut-2-enyl)-DL-tryptophan + ? (product: 16.3% of the yield with L-tryptophan) [Kremer 2008]; dimethylallyl diphosphate + D-tryptophan -> diphosphate + D-4-(3-methylbut-2-enyl)-tryptophan (product: 9.7% of the yield with L-tryptophan) [Kremer 2008]; dimethylallyl diphosphate + D-tryptophan -> ? [Kremer 2008]; dimethylallyl diphosphate + DL-indole-3-lactic acid -> diphosphate + 4-(3-methylbut-2-enyl)-DL-indole-3-lactic acid (product: 10.5% of the yield with L-tryptophan) [Kremer 2008]; dimethylallyl diphosphate + DL-indole-3-lactic acid -> ? [Kremer 2008]; dimethylallyl diphosphate + indole-3-acetic acid -> diphosphate + 4-(3-methylbut-2-enyl)-indole-3-acetic acid (product: 0.2% of the yield with L-tryptophan) [Kremer 2008]; dimethylallyl diphosphate + indole-3-acetic acid -> ? [Kremer 2008]; dimethylallyl diphosphate + indole-3-butyric acid -> diphosphate + 4-(3-methylbut-2-enyl)-indole-3-butyric acid (product: 0.2% of the yield with L-tryptophan) [Kremer 2008]; dimethylallyl diphosphate + indole-3-butyric acid -> ? [Kremer 2008]; dimethylallyl diphosphate + indole-3-propionic acid -> diphosphate + 4-(3-methylbut-2-enyl)-indole-3-propionic acid (product: 32.2% of the yield with L-tryptophan) [Kremer 2008]; dimethylallyl diphosphate + indole-3-propionic acid -> ? [Kremer 2008]; dimethylallyl diphosphate + indole-3-pyruvic acid -> diphosphate + 4-(3-methylbut-2-enyl)-indole-3-pyruvic acid (product: 29.4% of the yield with L-tryptophan) [Kremer 2008]; dimethylallyl diphosphate + indole-3-pyruvic acid -> ? [Kremer 2008]; dimethylallyl diphosphate + L-abrine -> ? [Kremer 2008, Miyamoto 2014]; dimethylallyl diphosphate + L-beta-homotryptophan -> diphosphate + 4-(3-methylbut-2-enyl)-L-beta-homotryptophan (product: 51.5% of the yield with L-tryptophan) [Kremer 2008]; dimethylallyl diphosphate + L-beta-homotryptophan -> ? [Kremer 2008]; dimethylallyl diphosphate + L-tryptophan -> diphosphate + L-4-(3-methylbut-2-enyl)-tryptophan [Kremer 2008]; dimethylallyl diphosphate + L-tryptophan -> ? [Kremer 2008]; dimethylallyl diphosphate + L-tryptophan hydroxamate -> diphosphate + L-4-(gamma,gamma-dimethylallyl)tryptophan hydroxamate (product: 22.4% of the yield with L-tryptophan) [Kremer 2008]; dimethylallyl diphosphate + L-tryptophan hydroxamate -> ? [Kremer 2008]; dimethylallyl diphosphate + L-tryptophan methyl ester -> diphosphate + 4-(3-methylbut-2-enyl)-L-tryptophan methyl ester (product: 7.2% of the yield with L-tryptophan) [Kremer 2008]
Substrates and products in Aspergillus fumigatus: dimethylallyl diphosphate + L-tryptophan methyl ester -> ? [Kremer 2008]; dimethylallyl diphosphate + N-acetyl-DL-tryptophan -> diphosphate + N-acetyl-DL-4-(gamma,gamma-dimethylallyl)tryptophan (product: 0.2% of the yield with L-tryptophan) [Kremer 2008]; dimethylallyl diphosphate + N-acetyl-DL-tryptophan -> ? [Kremer 2008]; dimethylallyl diphosphate + Nalpha-methyl-L-tryptophan -> diphosphate + Nalpha-methyl-L-4-(gamma,gamma-dimethylallyl)tryptophan (i.e. L-abrine; product: 58.0% of the yield with L-tryptophan) [Kremer 2008]; dimethylallyl diphosphate + tryptamin -> ? [Kremer 2008]; dimethylallyl diphosphate + tryptamine -> diphosphate + 4-(3-methylbut-2-enyl)-tryptamine (product: 4.6% of the yield with L-tryptophan) [Kremer 2008]; dimethylallyl diphosphate + cyclo-L-tryptophan-glycine -> diphosphate + cyclo-L-4-dimethylallyltryptophan-glycine [Steffan 2009]; dimethylallyl diphosphate + cyclo-L-tryptophan-L-leucine -> diphosphate + cyclo-L-4-dimethylallyltryptophan-L-leucine [Steffan 2009]; dimethylallyl diphosphate + cyclo-L-tryptophan-L-proline -> diphosphate + cyclo-L-4-dimethylallyltryptophan-L-proline [Steffan 2009]; dimethylallyl diphosphate + cyclo-L-tryptophan-L-tryptophan -> diphosphate + cyclo-L-4-dimethylallyltryptophan-L-tryptophan [Steffan 2009]; dimethylallyl diphosphate + cyclo-L-tryptophan-L-tyrosine -> diphosphate + cyclo-L-4-dimethylallyltryptophan-L-tyrosine [Steffan 2009]; dimethylallyl diphosphate + L-tryptophan -> diphosphate + 4-dimethylallyl-L-tryptophan [Steffan 2009, Luk 2009]; dimethylallyl diphosphate + 11-methyl-DL-tryptophan -> ? (tandem incubation of dimethylallyltryptophan synthases FgaPT2 and 7-DMATS (EC 2.5.1.34 and EC 2.5.1.80) leads to the production of diprenylated indole derivatives. Yield of diprenylated product: 33.5% (FgaPT2 followed by 7-DMATS), 4.8% (7-DMATS followed by FgaPT2)) [Ruan 2009]; dimethylallyl diphosphate + 5-methoxy-DL-tryptophan -> ? (tandem incubation of dimethylallyltryptophan synthases FgaPT2 and 7-DMATS (EC 2.5.1.34 and EC 2.5.1.80) leads to the production of diprenylated indole derivatives. Yield of diprenylated product: 10.3% (FgaPT2 followed by 7-DMATS), 3.5% (7-DMATS followed by FgaPT2)) [Ruan 2009]; dimethylallyl diphosphate + 5-methyl-DL-tryptophan -> ? (tandem incubation of dimethylallyltryptophan synthases FgaPT2 and 7-DMATS (EC 2.5.1.34 and EC 2.5.1.80) leads to the production of diprenylated indole derivatives. Yield of diprenylated product: 24.3% (FgaPT2 followed by 7-DMATS), 0.9% (7-DMATS followed by FgaPT2)) [Ruan 2009]
Substrates and products in Aspergillus fumigatus: dimethylallyl diphosphate + 6-methyl-DL-tryptophan -> ? (tandem incubation of dimethylallyltryptophan synthases FgaPT2 and 7-DMATS (EC 2.5.1.34 and EC 2.5.1.80) leads to the production of diprenylated indole derivatives. Yield of diprenylated product: 2.6% (FgaPT2 followed by 7-DMATS), 1.5% (7-DMATS followed by FgaPT2)) [Ruan 2009]; dimethylallyl diphosphate + D-tryptophan -> ? (tandem incubation of dimethylallyltryptophan synthases FgaPT2 and 7-DMATS (EC 2.5.1.34 and EC 2.5.1.80) leads to the production of diprenylated indole derivatives. Yield of diprenylated product: 4.3% (FgaPT2 followed by 7-DMATS), 2.6% (7-DMATS followed by FgaPT2)) [Ruan 2009]; dimethylallyl diphosphate + DL-indole-3-lactic acid -> ? (tandem incubation of dimethylallyltryptophan synthases FgaPT2 and 7-DMATS (EC 2.5.1.34 and EC 2.5.1.80) leads to the production of diprenylated indole derivatives. Yield of diprenylated product: 35.7% (FgaPT2 followed by 7-DMATS), 16.7% (7-DMATS followed by FgaPT2)) [Ruan 2009]; dimethylallyl diphosphate + L-abrine -> ? (tandem incubation of dimethylallyltryptophan synthases FgaPT2 and 7-DMATS (EC 2.5.1.34 and EC 2.5.1.80) leads to the production of diprenylated indole derivatives. Yield of diprenylated product: 92.7% (FgaPT2 followed by 7-DMATS), 11.3% (7-DMATS followed by FgaPT2)) [Ruan 2009]; dimethylallyl diphosphate + L-beta-homotryptophan -> ? (tandem incubation of dimethylallyltryptophan synthases FgaPT2 and 7-DMATS (EC 2.5.1.34 and EC 2.5.1.80) leads to the production of diprenylated indole derivatives. Yield of diprenylated product: 31.5% (FgaPT2 followed by 7-DMATS), 6.6% (7-DMATS followed by FgaPT2)) [Ruan 2009]; dimethylallyl diphosphate + L-tryptophan -> ? (tandem incubation of dimethylallyltryptophan synthases FgaPT2 and 7-DMATS (EC 2.5.1.34 and EC 2.5.1.80) leads to the production of diprenylated indole derivatives. Yield of diprenylated product: 89.7% (FgaPT2 followed by 7-DMATS), 20% (7-DMATS followed by FgaPT2)) [Ruan 2009]; dimethylallyl diphosphate + tryptamine -> ? (tandem incubation of dimethylallyltryptophan synthases FgaPT2 and 7-DMATS (EC 2.5.1.34 and EC 2.5.1.80) leads to the production of diprenylated indole derivatives. Yield of diprenylated product: 11% (FgaPT2 followed by 7-DMATS), 6.3% (7-DMATS followed by FgaPT2)) [Ruan 2009]; dimethylallyl S-thiolodiphosphate + L-tryptophan -> ? (dimethylallyl S-thiolodiphosphate serves as an analogue to the natural substrate, dimethylallyl diphosphate) [Metzger 2009]
Substrates and products in Aspergillus fumigatus: dimethylallyl diphosphate + 1-naphthol -> diphosphate + ? [Yu 2011]; dimethylallyl diphosphate + L-tryptophan -> diphosphate + 4-(3-methylbut-2-enyl)-L-tryptophan (L-tryptophan is the preferred substrate) [Yu 2011]; dimethylallyl diphosphate + L-tryptophan <=> diphosphate + 4-(3-methylbut-2-enyl)-L-tryptophan (cleavage of the C-O bond in DMAPP is reversible) [Luk 2011]; the dimethylallyltryptophan synthase catalyzes the normal prenylation of Trp at C-4. The Lys174Ala mutant produces a hexahydropyrroloindole alkaloid that is reverse-prenylated at C-3 as its major product, by a mechanism that involves an initial reverse-prenylation at C-3, followed by a Cope rearrangement and rearomatization [Luk 2011]; 2-pentenyl diphosphate + L-tryptophan -> diphosphate + 5-(2-trans-pentenyl)-L-tryptophan (very low activity, the alkylation shifts from C-4 to C-5 for FgaPT2, which can be explained by the longer chain length and thus deeper extension of 2-pentenyl diphosphate into the reaction chamber in comparison to that of dimethylallyl diphosphate, so that C-1' of the alkyl residue is closer to C-5 than C-4 in FgaPT2) [Liebhold 2012]; dimethylallyl diphosphate + L-tryptophan -> diphosphate + 4-(3-methylbut-2-enyl)-L-tryptophan (dimethylallyl diphosphate is the preferred substrate) [Liebhold 2012]; methylallyl diphosphate + L-tryptophan -> diphosphate + 4-(2-trans-butenyl)-L-tryptophan + 5-(2-trans-butenyl)-L-tryptophan (very low activity) [Liebhold 2012]; the enzyme catalyzes a Friedel-Crafts alkylation with high flexibility for aromatic substrates, but shows high specificity for dimethylallyl diphosphate. At least one methyl group in DMAPP can be deleted or shifted to the delta-position. For acceptance by some DMATS enzymes, however, a double bond must be situated at the beta-position. The alkylation position of an analogue can differ from that of dimethylallyl diphosphate. No activity with 3-methylbutanyl-diphosphate and 4-methyl-3-pentenyl-diphosphate. Product identification with NMR spectroscopy [Liebhold 2012]; dimethylallyl diphosphate + L-tryptophan -> diphosphate + 4-(3-methylbut-2-enyl)-L-tryptophan (the enzyme prenylates the non-nucleophilic C-4 position of the indole ring in free tryptophan) [Mahmoodi 2013]; dimethylallyl diphosphate + ardeemin fumiquinazoline -> diphosphate + (1S,4R)-4-methyl-1-[[4-(3-methylbut-2-en-1-yl)-1H-indol-3-yl]methyl]-2H-pyrazino[2,1-b]quinazoline-3,6(1H,4H)-dione + (1S,4R)-4-methyl-1-[[5-(3-methylbut-2-en-1-yl)-1H-indol-3-yl]methyl]-2H-pyrazino[2,1-b]quinazoline-3,6(1H,4H)-dione [Mai 2016]
Substrates and products in Aspergillus fumigatus: dimethylallyl diphosphate + dia,ent-ardeemin fumiquinazoline -> diphosphate + (1R,4R)-4-methyl-1-[[4-(3-methylbut-2-en-1-yl)-1H-indol-3-yl]methyl]-2H-pyrazino[2,1-b]quinazoline-3,6(1H,4H)-dione + (1R,4R)-4-methyl-1-[[5-(3-methylbut-2-en-1-yl)-1H-indol-3-yl]methyl]-2H-pyrazino[2,1-b]quinazoline-3,6(1H,4H)-dione [Mai 2016]; dimethylallyl diphosphate + dia-ardeemin fumiquinazoline -> diphosphate + (1S,4S)-4-methyl-1-[[4-(3-methylbut-2-en-1-yl)-1H-indol-3-yl]methyl]-2H-pyrazino[2,1-b]quinazoline-3,6(1H,4H)-dione + (1S,4S)-4-methyl-1-[[5-(3-methylbut-2-en-1-yl)-1H-indol-3-yl]methyl]-2H-pyrazino[2,1-b]quinazoline-3,6(1H,4H)-dione [Mai 2016]; dimethylallyl diphosphate + ent-ardeemin fumiquinazoline -> diphosphate + (1R,4S)-4-methyl-1-[[4-(3-methylbut-2-en-1-yl)-1H-indol-3-yl]methyl]-2H-pyrazino[2,1-b]quinazoline-3,6(1H,4H)-dione + (1R,4S)-4-methyl-1-[[5-(3-methylbut-2-en-1-yl)-1H-indol-3-yl]methyl]-2H-pyrazino[2,1-b]quinazoline-3,6(1H,4H)-dione + (1R,4S)-4-methyl-1-[[6-(3-methylbut-2-en-1-yl)-1H-indol-3-yl]methyl]-2H-pyrazino[2,1-b]quinazoline-3,6(1H,4H)-dione [Mai 2016]; dimethylallyl diphosphate + L-tyrosine -> diphosphate + 3-(3-methylbut-2-enyl)-L-tyrosine (low activity with the wild-type enzyme, higher activity with the enzyme mutantsM328L and Y398F) [Mai 2016]; 2-pentenyl diphosphate + L-tryptophan -> diphosphate + 5-(pent-2-enyl)-L-tryptophan (C-5 prenylation) [Fan 2015a]; benzyl diphosphate + L-tryptophan -> diphosphate + 5-benzyl-L-tryptophan (C-5 prenylation) [Fan 2015a]; dimethylallyl diphosphate + 11-methyl-DL-tryptophan -> diphosphate + 11-methyl-4-(3-methylbut-2-enyl)-DL-tryptophan (1.6% of the activity with L-Trp) [Fan 2015a]; dimethylallyl diphosphate + 4-amino-L-Phe -> diphosphate + 4-amino-3-(3-methylbut-2-enyl)-L-Phe (C-3 prenylation) [Fan 2015a]; dimethylallyl diphosphate + 5-hydroxy-L-tryptophan -> diphosphate + 5-hydroxy-4-(3-methylbut-2-enyl)-L-tryptophan (21.0% of the activity with L-Trp) [Fan 2015a, Miyamoto 2014]; dimethylallyl diphosphate + 5-methyl-DL-tryptophan -> diphosphate + 5-methyl-4-(3-methylbut-2-enyl)-DL-tryptophan (8.1% of the activity with L-Trp) [Fan 2015a, Miyamoto 2014]; dimethylallyl diphosphate + 6-methyl-DL-tryptophan -> diphosphate + 6-methyl-4-(3-methylbut-2-enyl)-DL-tryptophan (15.2% of the activity with L-Trp) [Fan 2015a, Miyamoto 2014]; dimethylallyl diphosphate + 7-methyl-DL-tryptophan -> diphosphate + 7-methyl-4-(3-methylbut-2-enyl)-DL-tryptophan (16.3% of the activity with L-Trp) [Fan 2015a, Miyamoto 2014]
Substrates and products in Aspergillus fumigatus: dimethylallyl diphosphate + beta-homo-L-tryptophan -> ? (51.5% of the activity with L-Trp) [Fan 2015a]; dimethylallyl diphosphate + cyclo-L-Trp-Gly -> diphosphate + 4-(3-methylbut-2-enyl)-cyclo-L-Trp-Gly [Fan 2015a, Fan 2016]; dimethylallyl diphosphate + cyclo-L-Trp-L-Leu -> diphosphate + 4-(3-methylbut-2-enyl)-cyclo-L-Trp-L-Leu [Fan 2015a, Fan 2016]; dimethylallyl diphosphate + cyclo-L-Trp-L-Pro -> diphosphate + 4-(3-methylbut-2-enyl)-cyclo-L-Trp-L-Pro [Fan 2015a, Fan 2016]; dimethylallyl diphosphate + cyclo-L-Trp-L-Trp -> diphosphate + 4-(3-methylbut-2-enyl)-cyclo-L-Trp-L-Trp [Fan 2015a, Fan 2016]; dimethylallyl diphosphate + cyclo-L-Trp-L-Tyr -> diphosphate + 4-(3-methylbut-2-enyl)-cyclo-L-Trp-L-Tyr [Fan 2015a]; dimethylallyl diphosphate + D-tryptophan -> diphosphate + 4-(3-methylbut-2-enyl)-D-tryptophan (9.7% of the activity with L-Trp) [Fan 2015a, Miyamoto 2014]; dimethylallyl diphosphate + DL-indole-3-lactic acid -> ? (10.5% of the activity with L-Trp) [Fan 2015a]; dimethylallyl diphosphate + indole-3-propionic acid -> ? (32.2% of the activity with L-Trp) [Fan 2015a, Miyamoto 2014]; dimethylallyl diphosphate + L-abrine -> ? (58.0% of the activity with L-Trp) [Fan 2015a, Miyamoto 2014]; dimethylallyl diphosphate + L-tryptophan -> diphosphate + 4-(3-methylbut-2-enyl)-L-tryptophan (best substrate) [Fan 2015a]; dimethylallyl diphosphate + L-Tyr -> diphosphate + 3-(3-methylbut-2-enyl)-L-Tyr (C-3 prenylation; product: 3-dimethylallyl-L-tyrosine) [Fan 2015a]; methylallyl diphosphate + L-tryptophan -> diphosphate + 4-(but-2-enyl)-L-tryptophan (C-4 and C-5 prenylation) [Fan 2015a]; methylallyl diphosphate + L-tryptophan -> diphosphate + 5-(but-2-enyl)-L-tryptophan (C-4 and C-5 prenylation) [Fan 2015a]; no or poor activity with N-acetyl-DL-Trp, 5-bromo-DL-Trp, 4-methyl-DL-Trp, 1-methyl-DL-Trp, and 6-fluoro-DL-Trp. The tryptophan prenyltransferase FgaPT2 takes L-tyrosine and 4-amino-L-phenylalanine as substrates as well and produces the unique C3-prenylated tyrosine or 4-amino-L-phenylalanine, cf. EC 2.5.1.122, no activity with D-Tyr, 3-fluoro-DL-Tyr, 3-iodo-L-Tyr, and alpha-methyl-L-Tyr. FgaPT2 also catalyzes regiospecific prenylations of indolocarbazoles at the para-position of the indole N-atom. In the presence of methylallyl diphosphate, MAPP, a mixture of C4- and C5-alkylated tryptophan is observed for FgaPT2 reaction,t FgaPT2 even uses the more space-demanding substrate benzyl diphosphate as donor and produces regiospecifically C5-benzylated tryptophan and eight derivatives thereof, overview [Fan 2015a]
Substrates and products in Aspergillus fumigatus: 4-dimethylallyl-indole-3-lactic acid -> ? (10.5% of the activity with L-Trp) [Miyamoto 2014]; 4-dimethylallyl-indole-3-pyruvic acid -> ? (29.4% of the activity with L-Trp) [Miyamoto 2014]; dimethylallyl diphosphate + L-tryptophan methyl ester -> diphosphate + 4-(3-methylbut-2-enyl)-L-tryptophan methyl ester (7.2% of the activity with L-Trp) [Miyamoto 2014]; dimethylallyl diphosphate + tryptamine -> diphosphate + 4-(3-methylbut-2-enyl)-tryptamine (4.6% of the activity with L-Trp) [Miyamoto 2014]; no or poor activity with 1-methyl-L-tryptophan, 4-methyl-DL-tryptophan, 6-fluoro-DL-tryptophan, 5-methoxy-L-tryptophan, idole-3-acetic acid, N-acetyl-DL-tryptophan, and cyclo-L-Trp-Gly, substrate specificity, docking study and molecular modelling, overview [Miyamoto 2014]; dimethylallyl diphosphate + 4-amino-L-phenylalanine -> diphosphate + 4-amino-3-(3-methylbut-2-enyl)-L-phenylalanine (low activity with the wild-type enzyme, higher activity with the enzyme mutant K174F) [Fan 2015b]; dimethylallyl diphosphate + L-tryptophan -> diphosphate + 4-(3-methylbut-2-enyl)-L-tryptophan (preferred enzyme of the wild-type enzyme) [Fan 2015b]; dimethylallyl diphosphate + L-tyrosine -> diphosphate + 3-(3-methylbut-2-enyl)-L-tyrosine (low activity with the wild-type enzyme, higher activity with the enzyme mutant K174F) [Fan 2015b]; the enzyme catalyzes the C-4 prenylation of L-tryptophan, and also the C-3 prenylation of L-tyrosine, cf. EC 2.5.1.122. Single mutation on the key amino acid switches the tryptophan C4 prenyltransferase to a tyrosine C3-prenylating enzyme, active sites and proposed reaction model of FgaPT2 with substrates L-Tyr and 4-amino-L-phenylalanine, overview [Fan 2015b]; dimethylallyl diphosphate + L-m-tyrosine -> diphosphate + 4-(3-methylbut-2-enyl)-L-m-tyrosine + 6-(3-methylbut-2-enyl)-L-m-tyrosine (C-4 and C-6 prenylation, proposed reaction mechanism, overview) [Fan 2015c]; dimethylallyl diphosphate + L-o-tyrosine -> diphosphate + 5-(3-methylbut-2-enyl)-L-o-tyrosine (C-5 prenylation, proposed reaction mechanism, overview) [Fan 2015c]; dimethylallyl diphosphate + L-tyrosine -> diphosphate + 3-(3-methylbut-2-enyl)-L-tyrosine (C-3 prenylation) [Fan 2015c]; HR-ESI-MS and NMR product analysis [Fan 2015c]; dimethylallyl diphosphate + cyclo-D-Trp-L-Tyr -> diphosphate + 4-(3-methylbut-2-enyl)-cyclo-L-Trp-L-Tyr (cyclo-D-Trp-L-Tyr is converted by wild-type enzyme (FgaPT2) with a product yield of 10.0%. I80F demonstrates similar catalytic ability as the wild-type enzyme) [Fan 2016]
Substrates and products in Aspergillus fumigatus: dimethylallyl diphosphate + cyclo-L-Trp-D-Pro -> diphosphate + 4-(3-methylbut-2-enyl)-cyclo-L-Trp-D-Pro [Fan 2016]; dimethylallyl diphosphate + cyclo-L-Trp-L-Phe -> diphosphate + 4-(3-methylbut-2-enyl)-cyclo-L-Trp-L-Phe [Fan 2016]; dimethylallyl diphosphate + L-Trp -> diphosphate + 4-(3-methylbut-2-enyl)-L-Trp (the enzyme (FgaPT2) from Aspergillus fumigatus catalyzes a Friedel-Crafts alkylation at C-4 of L-Trp) [Fan 2016]
Metals and ions in Aspergillus fumigatus: Ca2+ (activates, but is not essential for activity) [Unsoeld 2005]; Mg2+ (activates, but is not essential for activity) [Unsoeld 2005]; the enzyme does not require exogenous divalent metal ions for activity [Luk 2009]; Mg2+ (required) [Yu 2011]; Ca2+ (required) [Yu 2012, Fan 2015b]; Ca2+ (activates, required) [Miyamoto 2014]; Mg2+ (activates, required) [Miyamoto 2014]; Trp-DMATS is capable of catalyzing prenylation without the requirement of Mg2+, a unique characteristic that distinguishes the Trp-DMATS family of prenyl transferases [Miyamoto 2014]; Ca2+ (activates) [Fan 2015c]
Inhibitors (-) in Aspergillus fumigatus: EDTA (3 mM EDTA leads to a 2fold reduction) [Luk 2009]
KM in Aspergillus fumigatus: 0.004 mM for dimethylallyl diphosphate [Unsoeld 2005]; 0.008 mM for L-tryptophan [Unsoeld 2005]; 0.009 mM for L-tryptophan (in 50 mM Tris/HCl (pH 7.5) with 5 mM CaCl2) [Steffan 2007]; 0.039 mM for 5-methyl-DL-tryptophan (in 50 mM Tris/HCl (pH 7.5) with 5 mM CaCl2) [Steffan 2007]; 0.103 mM for 6-methyl-DL-tryptophan (in 50 mM Tris/HCl (pH 7.5) with 5 mM CaCl2) [Steffan 2007]; 0.129 mM for 7-methyl-DL-tryptophan (in 50 mM Tris/HCl (pH 7.5) with 5 mM CaCl2) [Steffan 2007]; 0.13 mM for N-methyl-L-tryptophan (in 50 mM Tris/HCl (pH 7.5) with 5 mM CaCl2) [Steffan 2007]; 0.186 mM for L-tryptophan methyl ester (in 50 mM Tris/HCl (pH 7.5) with 5 mM CaCl2) [Steffan 2007]; 0.242 mM for L-beta-homotryptophan (in 50 mM Tris/HCl (pH 7.5) with 5 mM CaCl2) [Steffan 2007]; 0.35 mM for alpha-methyl-DL-tryptophan (in 50 mM Tris/HCl (pH 7.5) with 5 mM CaCl2) [Steffan 2007]; 0.509 mM for 5-hydroxy-L-tryptophan (in 50 mM Tris/HCl (pH 7.5) with 5 mM CaCl2) [Steffan 2007]; 0.558 mM for Indole-3-propionic acid (in 50 mM Tris/HCl (pH 7.5) with 5 mM CaCl2) [Steffan 2007]; 0.009 mM for L-tryptophan [Steffan 2009]; 0.14 mM for cyclo-L-tryptophan-L-leucine [Steffan 2009]; 0.326 mM for cyclo-L-tryptophan-L-tryptophan [Steffan 2009]; 0.354 mM for cyclo-L-tryptophan-L-tyrosine [Steffan 2009]; 0.439 mM for cyclo-L-tryptophan-glycine [Steffan 2009]; 0.536 mM for cyclo-L-tryptophan-L-proline [Steffan 2009]; 0.01 mM for dimethylallyl diphosphate [Luk 2009]; 0.011 mM for L-tryptophan [Luk 2009]; 0.0067 mM for L-tryptophan (wild-type enzyme, pH and temperature not specified in the publication) [Luk 2011]; 0.0068 mM for L-tryptophan (mutant E89Q, pH and temperature not specified in the publication) [Luk 2011]; 0.0086 mM for L-tryptophan (mutants K174Q and K175A, pH and temperature not specified in the publication) [Luk 2011]; kinetics analyis, overview [Yu 2012]; 0.04 mM for methylallyl diphosphate (37°C, pH not specified in the publication) [Liebhold 2012]; 0.056 mM for 2-pentenyl diphosphate (37°C, pH not specified in the publication) [Liebhold 2012]; 0.011 mM for ent-ardeemin fumiquinazoline (pH 7.5, 37°C, wild-type enzyme) [Mai 2016]; 0.032 mM for ardeemin fumiquinazoline (pH 7.5, 37°C, wild-type enzyme) [Mai 2016]; 0.055 mM for dia-ardeemin fumiquinazoline (pH 7.5, 37°C, wild-type enzyme) [Mai 2016]; 0.052 mM for dimethylallyl diphosphate (pH 7.5, 37°C) [Miyamoto 2014]; 0.081 mM for L-abrine (pH 7.5, 37°C) [Miyamoto 2014]; 0.238 mM for L-tryptophan (pH 7.5, 37°C) [Miyamoto 2014]
KM in Aspergillus fumigatus: 0.416 mM for 5-methyl-DL-tryptophan (pH 7.5, 37°C) [Miyamoto 2014]; 2.876 mM for L-tryptophan methyl ester (pH 7.5, 37°C) [Miyamoto 2014]; 0.47 mM for L-o-tyrosine (pH 7.5, 37°C, recombinant enzyme) [Fan 2015c]; 0.9 mM for L-m-tyrosine (pH 7.5, 37°C, recombinant enzyme) [Fan 2015c]; 0.17 mM for cyclo-L-Trp-L-Phe (mutant enzyme R244Y, pH 7.5, 37°C) [Fan 2016]; 0.22 mM for cyclo-L-Trp-L-Trp (mutant enzyme R244M, pH 7.5, 37°C) [Fan 2016]; 0.28 mM for cyclo-L-Trp-L-Pro (mutant enzyme R244L, pH 7.5, 37°C) [Fan 2016]; 0.4 mM for cyclo-D-Trp-L-Tyr (mutant enzyme R244L, pH 7.5, 37°C) [Fan 2016]; 0.42 mM for cyclo-L-Trp-L-Leu (mutant enzyme R244Y, pH 7.5, 37°C) [Fan 2016]; 0.46 mM for cyclo-L-Trp-D-Pro (mutant enzyme R244L, pH 7.5, 37°C) [Fan 2016]; 0.74 mM for cyclo-L-Trp-Gly (mutant enzyme R244L, pH 7.5, 37°C) [Fan 2016]

References:
[Unsoeld 2005] Unsoeld, I.A.; Li, S.M. Overproduction, purification and characterization of FgaPT2, a dimethylallyltryptophan synthase from Aspergillus fumigatus (2005), Microbiology, 151, 1499-1505.
[Steffan 2007] Steffan, N.; Unsoeld, I.A.; Li, S.M. Chemoenzymatic synthesis of prenylated indole derivatives by using a 4-dimethylallyltryptophan synthase from Aspergillus fumigatus (2007), ChemBioChem, 8, 1298-1307.
[Kremer 2008] Kremer, A.; Li, S.M. Potential of a 7-dimethylallyltryptophan synthase as a tool for production of prenylated indole derivatives (2008), Appl. Microbiol. Biotechnol., 79, 951-961.
[Steffan 2009] Steffan, N.; Li, S.M. Increasing structure diversity of prenylated diketopiperazine derivatives by using a 4-dimethylallyltryptophan synthase (2009), Arch. Microbiol., 191, 461-466.
[Ruan 2009] Ruan, H.L.; Stec, E.; Li, S.M. Production of diprenylated indole derivatives by tandem incubation of two recombinant dimethylallyltryptophan synthases (2009), Arch. Microbiol., 191, 791-795.
[Luk 2009] Luk, L.Y.; Tanner, M.E. Mechanism of dimethylallyltryptophan synthase: evidence for a dimethylallyl cation intermediate in an aromatic prenyltransferase reaction (2009), J. Am. Chem. Soc., 131, 13932-13933.
[Metzger 2009] Metzger, U.; Schall, C.; Zocher, G.; Unsoeld, I.; Stec, E.; Li, S.M.; Heide, L.; Stehle, T. The structure of dimethylallyl tryptophan synthase reveals a common architecture of aromatic prenyltransferases in fungi and bacteria (2009), Proc. Natl. Acad. Sci. USA, 106, 14309-14314.
[Yu 2011] Yu, X.; Xie, X.; Li, S.M. Substrate promiscuity of secondary metabolite enzymes: prenylation of hydroxynaphthalenes by fungal indole prenyltransferases (2011), Appl. Microbiol. Biotechnol., 92, 737-748.
[Luk 2011] Luk, L.Y.; Qian, Q.; Tanner, M.E. A cope rearrangement in the reaction catalyzed by dimethylallyltryptophan synthase? (2011), J. Am. Chem. Soc., 133, 12342-12345.
[Yu 2012] Yu, X.; Li, S.M. Prenyltransferases of the dimethylallyltryptophan synthase superfamily (2012), Methods Enzymol., 516, 259-278.
[Liebhold 2012] Liebhold, M.; Xie, X.; Li, S.M. Expansion of enzymatic Friedel-Crafts alkylation on indoles: acceptance of unnatural beta-unsaturated allyl diphospates by dimethylallyl-tryptophan synthases (2012), Org. Lett., 14, 4882-4885.
[Mahmoodi 2013] Mahmoodi, N.; Qian, Q.; Luk, L.; Tanner, M. Rearrangements in the mechanisms of the indole alkaloid prenyltransferases (2013), Pure Appl. Chem., 85, 1935-1948.
[Mai 2016] Mai, P.; Zocher, G.; Ludwig, L.; Stehle, T.; Li, S. Actions of tryptophan prenyltransferases toward fumiquinazolines and their potential application for the generation of prenylated derivatives by combining chemical and chemoenzymatic syntheses (2016), Adv. Synth. Catal., 358, 1639 -1653.
[Fan 2015a] Fan, A.; Winkelblech, J.; Li, S.M. Impacts and perspectives of prenyltransferases of the DMATS superfamily for use in biotechnology (2015), Appl. Microbiol. Biotechnol., 99, 7399-7415.
[Miyamoto 2014] Miyamoto, K.; Ishikawa, F.; Nakamura, S.; Hayashi, Y.; Nakanishi, I.; Kakeya, H. A 7-dimethylallyl tryptophan synthase from a fungal Neosartorya sp.: biochemical characterization and structural insight into the regioselective prenylation (2014), Bioorg. Med. Chem., 22, 2517-2528.
[Fan 2015b] Fan, A.; Zocher, G.; Stec, E.; Stehle, T.; Li, S.M. Site-directed mutagenesis switching a dimethylallyl tryptophan synthase to a specific tyrosine C3-prenylating enzyme (2015), J. Biol. Chem., 290, 1364-1373.
[Fan 2015c] Fan, A.; Xie, X.; Li, S.M. Tryptophan prenyltransferases showing higher catalytic activities for Friedel-Crafts alkylation of o- and m-tyrosines than tyrosine prenyltransferases (2015), Org. Biomol. Chem., 13, 7551-7557.
[Fan 2016] Fan, A.; Li, S.M. Saturation mutagenesis on Arg244 of the tryptophan C4-prenyltransferase FgaPT2 leads to enhanced catalytic ability and different preferences for tryptophan-containing cyclic dipeptides (2016), Appl. Microbiol. Biotechnol., 100, 5389-5399 .
[Mori 2020] Mori, T. Enzymatic studies on aromatic prenyltransferases (2020), J. Nat. Med., 74, 501-512 .